Biosynthesis of S-layer glycan in Geobacillus stearothermophilus

Organism: Geobacillus stearothermophilus (NCBI taxon 1422)
Biosynthetic class: saccharide
Locus: AF328862.2
Annotation: completeness unknown, quality questionable.

Compounds
- S-layer glycan: bioactivity: cell envelope

Genes, in cluster order
- sgsE (AAL46630.1): surface layer glycoprotein SgsE precursor
- wsaA (AAR99603.1): WsaA
- wsaB (AAR99604.1): WsaB. predicted role: biosynthetic, additional; domains Wzy_C
- wsaC (AAR99605.1): WsaC. predicted role: biosynthetic, additional; domains Glycos_transf_2
- wzm (AAR99606.1): Wzm
- wzt (AAR99607.1): Wzt. predicted role: transport
- wsaE (AAR99608.1): WsaE. predicted role: biosynthetic, additional; domains Glycos_transf_2
- wsaF (AAR99609.1): WsaF
- rmlA (AAR99610.1): glucose-1-phosphate thymidyltransferase. predicted role: biosynthetic, additional; domains NTP_transf_3; EC 2.7.7.24
- rmlC (AAR99611.1): dTDP-4-dehydrorhamnose 3,5-epimerase. predicted role: biosynthetic, additional; domains dTDP_sugar_isom; EC 5.1.3.13
- rmlB (AAR99612.1): dTDP-glucose 4,6-dehydratase. predicted role: biosynthetic, additional; domain order NAD_binding_4; EC 4.2.1.46
- rmlD (AAR99613.1): dTDP-4-dehydrorhamnose reductase. predicted role: biosynthetic, additional; domain order NAD_binding_4; EC 1.1.1.133
- wsaD (AAR99614.1): WsaD. predicted role: biosynthetic, additional; domains Glycos_transf_2
- wsaP (AAR99615.1): putative UDP-galactose-lipid carrier transferase. predicted role: biosynthetic, additional; domains Bac_transf
- istA (AAR99616.1): putative transposase. predicted role: other

References: PMID 11741945, PMID 15316277, PMID 15073305, PMID 17202151, PMID 17237178, PMID 18515358, PMID 18336801